# Bone
Organism: Homo sapiens
Source: UniProt tissue, tissue

Members (36):
- ADAMTS2, ADAMTS7, ADCY10, ADORA3, ALX4, COMP, CRTAC1, DMXL1, DYNC2LI1, FTCDNL1, GPR68, GPRC6A, GTF2IRD1, IBSP, IFITM1, IFITM5, IGSF23, KIF22, KLK6, LAMA2, LRP4, NID2, NR3C1, OGN, OMD, OSTN, PHOSPHO1, PTH1R, RBAK, SAT2, SLC30A6, SOST, SPP1, TGFB1, TMIGD3, TMX3